Drug: Lactomin, amylolytic bacillus and clostridium butyricum
KEGG drug D08702
Also called: Bio three (TN)

[Properties]
* Component: Lactomin, Amylolytic bacillus, Clostridium butyricum

[Efficacy]
* Intestinal regulator

[Classification]
* Therapeutic category of drugs in Japan > 2  Agents affecting individual organs > 23  Digestive organ agents > 231  Antidiarrheals, intestinal regulators > 2316  Probiotics

[Comment]
* Therapeutic category: 2316
* Product: D08702<JP>

[Cross-references]
* PubChem: 96025385
